Organism: Homo sapiens
Category: Protein Pathway / Neurological Signaling; Kinase Signaling; Gene Regulatory; Cellular Response

Summary
The 5-HT4 receptor is primarily found in the CNS, GI tract, and PNS. Peripheral receptors have important roles in the function of many organ responses (alimentary tract, urinary bladder, heart, and adrenal gland). Alimentary tract receptors have a role in smooth muscle tone, mucosal electrolyte secretion, and the peristaltic reflex. Urinary bladder receptors control cholinergic/purinergic transmission. Atrial heart receptors produce positive inotropy and tachycardia that can precipitate arrhythmias. This receptor is also thought to have roles in anxiety, appetite, GI motility, learning, memory, mood, and respiration. The 5-HT4 receptor activates G(s) proteins which lead to the activation of adenylyl cyclase which produces the secondary messenger cAMP. cAMP activates PKA (protein kinase A) which phosphorylates downstream effectors that lead to a specific cellular response.

Proteins
Gβ (GNB1, P62873); cAMP-dependent protein kinase catalytic subunit beta (PRKACB, P22694); 5-hydroxytryptamine receptor 4 (HTR4, Q13639); Guanine nucleotide-binding protein G(T) subunit gamma-T1 (GNGT1, P63211); Serine/threonine-protein phosphatase PP1-alpha catalytic subunit (PPP1CA, P62136); Guanine nucleotide-binding protein G(s) subunit alpha isoforms short (GNAS, P63092); Ethylene-responsive transcription factor ESR1 (ESR1, Q9SAD4); Cyclic AMP-responsive element-binding protein 1 (CREB1, P16220)

Metabolites
Adenosine triphosphate; Guanosine diphosphate; Guanosine triphosphate; Phosphate; Pyrophosphate; Serotonin; cAMP

Reactions
1. Cyclic AMP-responsive element-binding protein 1 (CREB1) => Cyclic AMP-responsive element-binding protein 1 (CREB1) + Phosphate; catalysed by cAMP-dependent protein kinase catalytic subunit beta (PRKACB); EC 2.7.11.11; in Nucleus
2. Phosphate + Cyclic AMP-responsive element-binding protein 1 (CREB1) => Cyclic AMP-responsive element-binding protein 1 (CREB1); catalysed by Serine/threonine-protein phosphatase PP1-alpha catalytic subunit (PPP1CA); EC 3.1.3.16; in Cytosol
3. Ethylene-responsive transcription factor ESR1 (ESR1) => Phosphate + Ethylene-responsive transcription factor ESR1 (ESR1); in Nucleus
4. Phosphate + Ethylene-responsive transcription factor ESR1 (ESR1) => Ethylene-responsive transcription factor ESR1 (ESR1); catalysed by Serine/threonine-protein phosphatase PP1-alpha catalytic subunit (PPP1CA); EC 3.1.3.16; in Nucleus
5. Transport: Serotonin [Extracellular Space] => Serotonin [Cytosol]; transporter: 5-hydroxytryptamine receptor 4 (HTR4)
6. Adenosine triphosphate => Pyrophosphate + cAMP; in Cytosol
7. cAMP => cAMP-dependent protein kinase catalytic subunit beta (PRKACB) + cAMP; catalysed by cAMP-dependent protein kinase catalytic subunit beta (PRKACB); EC 2.7.11.11; in Cytosol
8. 5-hydroxytryptamine receptor 4 (HTR4) + Guanosine triphosphate => Guanosine diphosphate + 5-hydroxytryptamine receptor 4 (HTR4) + Guanine nucleotide-binding protein G(s) subunit alpha isoforms short (GNAS) + Guanine nucleotide-binding protein gamma-beta (GNGT1, GNB1); catalysed by Guanine nucleotide-binding protein alpha-beta-gamma (GNGT1, GNB1, GNAS); in Cell Membrane

Linked pathways
Excitatory Neurotransmission via cAMP-dependent protein kinase catalytic subunit beta

References
PMID 8903510, PMID 890351, PMID 9603189, PMID 9351641, PMID 10220570, PMID 14702039, PMID 15372022, PMID 15489334, PMID 3093273

Pathway: Excitatory Neural Signalling Through 5-HTR 4 and Serotonin (SMP0000309, PW000441)